(3R)-hydroxy-nonanoyl-CoA (cpd34330) in ModelSEED biochemistry

formula C30H48N7O18P3S, charge -4, mass 919.727; SMILES CCCCCC[C@@H](O)CC(=O)SCCNC(=O)CCNC(=O)[C@H](O)C(C)(C)COP(=O)([O-])OP(=O)([O-])OC[C@H]1O[C@@H](n2cnc3c(N)ncnc32)[C@H](O)[C@@H]1OP(=O)([O-])[O-]; InChIKey PDYUUZANEPCZPL-JOQFVOQGSA-J

Synonyms: (3R)-hydroxynonanoyl-CoA

MetaCyc CPD-15658

Formed in:
- H2O + NAD + O2 + CoA + (3R)-hydroxy-undecanoyl-CoA => NADH + Acetyl-CoA + H2O2 + H+ + (3R)-hydroxy-nonanoyl-CoA (rxn41849)
- CoA + H+ + a (3R)-3-hydroxynonanoyl-[acp] <=> ACP + (3R)-hydroxy-nonanoyl-CoA (rxn57869)
Consumed in:
- (3R)-hydroxy-nonanoyl-CoA <=> H2O + 2-trans-nonenoyl-CoA (rxn42920)
- H2O + NAD + O2 + CoA + (3R)-hydroxy-nonanoyl-CoA => NADH + Acetyl-CoA + H2O2 + H+ + 3-hydroxy-heptanoyl-CoA (rxn43644)
- (3R)-hydroxy-nonanoyl-CoA => CoA (rxn59556)